Compound: 7-Oxoheptanoic acid
KEGG compound C16590
Also called: 7-Ketoheptanoic acid

Properties
* Formula: C7H12O3
* Exact mass: 144.0786
* Mol weight: 144.17

Reactions
* 2-Oxosuberate <=> 7-Oxoheptanoic acid + CO2 (R08328)
* 7-Oxoheptanoic acid <=> 7-Mercaptoheptanoic acid (R10397)

Pathways
* Methane metabolism (map00680)
* Metabolic pathways (map01100)
* Microbial metabolism in diverse environments (map01120)

Classification
* Lipids > FA  Fatty acyls > FA01 Fatty Acids and Conjugates > FA0106 Oxo fatty acids

Cross-references
* PubChem: 51090917
* ChEBI: 80588
* J-GLOBAL: J319.562G
